Participants:
- ajmalicine [ajmalicine(1+)]: CHEBI:142527; formula C21H25N2O3, charge 1; SMILES COC(=O)C1=CO[C@@H](C)[C@H]2C[NH+]3CCc4c([nH]c5ccccc45)[C@@H]3C[C@H]12
- reduced [NADPH--hemoprotein reductase]: GENERIC:11964; reactive part FMNH2 (CHEBI:57618)
- O2 [dioxygen]: CHEBI:15379; formula O2, charge 0; SMILES O=O
- dihydroserpentine [dihydroserpentine(1+)]: CHEBI:142535; formula C21H23N2O3, charge 1; SMILES COC(=O)C1=CO[C@@H](C)[C@H]2C[N+]3=CCc4c([nH]c5ccccc45)[C@@H]3C[C@H]12
- oxidized [NADPH--hemoprotein reductase]: GENERIC:11965; reactive part FMN (CHEBI:58210)
- H(+) [hydron]: CHEBI:15378; formula H, charge 1; SMILES [H+]
- 2 x H2O [water]: CHEBI:15377; formula H2O, charge 0; SMILES O
Reaction SMILES (left to right): [H][C@@]12C[C@]3([H])C(C(=O)OC)=CO[C@@H](C)[C@@]3([H])C[NH+]1CCC1=C2NC2=C1/C=C\C=C\2.CC1=C(C)C=C2C(=C1)NC1=C(NC(=O)NC1=O)N2C[C@H](O)[C@H](O)[C@H](O)COP(=O)([O-])[O-].O=O>>[H][C@@]12C[C@]3([H])C(C(=O)OC)=CO[C@@H](C)[C@@]3([H])C[N+]1=CCC1=C2NC2=C1C=CC=C2.CC1=C(C)C=C2C(=C1)/N=C1/C(=O)[N-]C(=O)N=C1N2C[C@H](O)[C@H](O)[C@H](O)COP(=O)([O-])[O-].[H]O[H].[H]O[H].[H+]
Status: approved, chemically balanced.

Literature: PMID:29942076

These participants make up RHEA:58212: ajmalicine + reduced [NADPH--hemoprotein reductase] + O2 = dihydroserpentine + oxidized [NADPH--hemoprotein reductase] + 2 H2O + H(+)
Comment: RHEA:58212 part of RHEA:58132
